Type: protein
Organism: Homo sapiens

Targets:
- [this protein] up-regulates T_cell_activation (phenotype) (indirect). PMID 10653850
- [this protein] up-regulates IL18R1 by binding. PMID 9792649
- [this protein] increases the expression of IFNG by transcriptional regulation (indirect). PMID 10653850

Regulator: IL18
Identifier: Q14116
Protein name: Interleukin-18